# ykoK regulon

Organism: Clostridium beijerincki NCIMB 8052
Source: RegPrecise 3
Regulator type: RNA regulatory element
Size: 2 genes in 1 operons
Method: comparative genomics reconstruction; positions are relative to the first gene's start codon

Regulated operons:
Operon mgtE-mntH
  Element: AAAAACTTTGTTAGG... at -406 (score 153.9)
  mgtE (Cbei_3363): Magnesium transporter
  mntH (Cbei_3364): Manganese transport protein MntH

Biological process: Magnesium homeostasis
Effector: Magnesium ion, (Mg2+)
Regulator family: RF00380
Regulog: ykoK - Clostridiaceae
